MNXR101289: reaction in the MetaNetX namespace

Reaction: UDP (MNXM1102128) + Fn3m2masn (MNXM163387) = N(4)-{N-acetyl-beta-D-glucosaminyl-(1->2)-alpha-D-mannosyl-(1->3)-[N-acetyl-beta-D-glucosaminyl-(1->2)-alpha-D-mannosyl-(1->6)]-beta-D-mannosyl-(1->4)-N-acetyl-beta-D-glucosaminyl-(1->4)-[alpha-L-fucosyl-(1->6)]-N-acetyl-beta-D-glucosaminyl}-L-asparagine (MNXM1103564) + UDP-N-acetyl-alpha-D-glucosamine (MNXM1104529)
Not balanced or not checked.
Compounds:
- UDP (MNXM1102128; chebi:58223), C9H11N2O12P2, charge -3, SMILES O=C1C=CN([C@@H]2O[C@H](COP(=O)([O-])OP(=O)([O-])[O-])[C@@H](O)[C@H]2O)C(=O)N1
- Fn3m2masn (MNXM163387; biggM:fn3m2masn)
- N(4)-{N-acetyl-beta-D-glucosaminyl-(1->2)-alpha-D-mannosyl-(1->3)-[N-acetyl-beta-D-glucosaminyl-(1->2)-alpha-D-mannosyl-(1->6)]-beta-D-mannosyl-(1->4)-N-acetyl-beta-D-glucosaminyl-(1->4)-[alpha-L-fucosyl-(1->6)]-N-acetyl-beta-D-glucosaminyl}-L-asparagine (MNXM1103564; chebi:32984), C60H100N6O42, charge 0, SMILES CC(=O)N[C@@H]1[C@@H](O)[C@H](O[C@@H]2O[C@H](CO)[C@@H](O[C@@H]3O[C@H](CO[C@H]4O[C@H](CO)[C@@H](O)[C@H](O)[C@@H]4O[C@@H]4O[C@H](CO)[C@@H](O)[C@H](O)[C@H]4NC(C)=O)[C@@H](O)[C@H](O[C@H]4O[C@H](CO)[C@@H](O)[C@H](O)[C@@H]4O[C@@H]4O[C@H](CO)[C@@H](O)[C@H](O)[C@H]4NC(C)=O)[C@@H]3O)[C@H](O)[C@H]2NC(C)=O)[C@@H](CO[C@@H]2O[C@@H](C)[C@@H](O)[C@@H](O)[C@@H]2O)O[C@H]1NC(=O)C[C@H](N)C(=O)O
- UDP-N-acetyl-alpha-D-glucosamine (MNXM1104529; chebi:57705), C17H25N3O17P2, charge -2, SMILES CC(=O)N[C@H]1[C@@H](OP(=O)([O-])OP(=O)([O-])OC[C@H]2O[C@@H](N3C=CC(=O)NC3=O)[C@H](O)[C@@H]2O)O[C@H](CO)[C@@H](O)[C@@H]1O

The same reaction in each source database:
- BiGG M13N4T1g: H+ + UDP C9H11N2O12P2 + Fn3m2masn[g] = N4-{N-Acetyl-beta-D-glucosaminyl-(1,2)-alpha-D-mannosyl-(1,3)-[N-acetyl-beta-D-glucosaminyl-(1,2)-alpha-D-mannosyl-(1,6)]-beta-D-mannosyl-(1,4)-N-acetyl-beta-D-glucosaminyl-(1,4)-[alpha-L-fucosyl-(1,6)]-N-acetyl-beta-D-glucosaminyl}asparagine + UDP-N-acetyl-D-glucosamine
